# partner of Y14 and mago
KEGG ortholog K14294
Symbol: WIBG, PYM

[Pathways]
* Nucleocytoplasmic transport (map03013)
* mRNA surveillance pathway (map03015)

[Functional classification]
* KEGG Orthology (KO) > Brite Hierarchies > Protein families: genetic information processing > Messenger RNA biogenesis
* Messenger RNA biogenesis > Eukaryotic type > mRNA surveillance and transport factors > Transport factors > Other transport factors

[Genes in model organisms]
* Homo sapiens (human): PYM1
* Mus musculus (house mouse): Pym1
* Drosophila melanogaster (fruit fly): Pym
* Caenorhabditis elegans (nematode): T20G5.9
* Arabidopsis thaliana (thale cress): PYM
* Rattus norvegicus (rat): Pym1
* Danio rerio (zebrafish): pym1
* Schizosaccharomyces pombe (fission yeast): mni1
* Oryza sativa japonica (Japanese rice): 4332324

[References]
* Diem MD et al. PYM binds the cytoplasmic exon-junction complex and ribosomes to enhance translation of spliced mRNAs. Nat Struct Mol Biol 14:1173-9 (2007) doi:10.1038/nsmb1321
